Reaction: (S)-cis-verbenol + NADP(+) = NADPH + Phellandral
Not balanced or not checked.
Compounds:
- (S)-cis-verbenol (MNXM30094; chebi:233296), C10H16O, charge 0, SMILES CC1=C[C@H](O)[C@H]2C[C@@H]1C2(C)C
- NADP(+) (MNXM5; chebi:58349), C21H25N7O17P3, charge -3, SMILES NC(=O)C1=CC=C[N+]([C@@H]2O[C@H](COP(=O)([O-])OP(=O)([O-])OC[C@H]3O[C@@H](N4C=NC5=C4N=CN=C5N)[C@H](OP(=O)([O-])[O-])[C@@H]3O)[C@@H](O)[C@H]2O)=C1
- NADPH (MNXM738702; chebi:57783), C21H26N7O17P3, charge -4, SMILES NC(=O)C1=CN([C@@H]2O[C@H](COP(=O)([O-])OP(=O)([O-])OC[C@H]3O[C@@H](N4C=NC5=C4N=CN=C5N)[C@H](OP(=O)([O-])[O-])[C@@H]3O)[C@@H](O)[C@H]2O)C=CC1
- Phellandral (MNXM74856; chebi:167401), C10H16O, charge 0, SMILES CC(C)C1CC=C(C=O)CC1

The same reaction in each source database:
- ModelSEED: NADP + H+ + (+)-cis-verbenol = NADPH + 4-isopropylcyclohexenecarbaldehyde

Names: alcohol dehydrogenase [NAD(P)+]; ALCOHOL-DEHYDROGENASE-NADP+-RXN.c.metaexp.CPD-12467_CPD-8832_NADP_NADPH; alcohol dehydrogenase [NAD(P)]; alcohol:NAD(P)+ oxidoreductase; aldehyde reductase (NADPH/NADH); retinal reductase; alcohol dehydrogenase [NAD(P)(+)]
EC numbers: 1.1.1.71 (alcohol dehydrogenase [NAD(P)(+)])
Source identifiers: ModelSEED rxn35900
MetaNetX MNXR181236
